iEC55989_1330: Reactions with no subsystem
Organism: Escherichia coli 55989
11 reactions and 8 genes.

1. (S)-Malate:(acceptor) oxidoreductase (DMALRED), EC 1.1.5.4
   Flavin adenine dinucleotide oxidized + L-Malate -> Flavin adenine dinucleotide reduced + Oxaloacetate  (cytosol)
   Genes: mqo [EC55989_2465]
   Rhea 31291, 31292; KEGG R01257; MetaNetX MNXR97508

2. Cellobiose transport via PEP:Pyr PTS (CELLBpts_1)
   Cellobiose [extracellular space] + Phosphoenolpyruvate [cytosol] -> 6-Phospho-beta-D-glucosyl-(1,4)-D-glucose [cytosol] + Pyruvate [periplasm]
   Genes: EC55989_1672
   MetaNetX MNXR96589

3. S-adenosylmethione:2-demethylmenaquinone methyltransferase (AMMQT8_2)
   2-Demethylmenaquinone 8 + S-Adenosyl-L-methionine -> S-Adenosyl-L-homocysteine + H+ + Menaquinone 8  (cytosol)
   Genes: ubiE [EC55989_4310]
   MetaNetX MNXR95823

4. UDP-N-acetylglucosamine 4-epimerase (UAG4Ei_copy1), EC 5.1.3.7, 5.1.3.2
   UDP-N-acetyl-D-glucosamine -> UDP-N-acetyl-D-galactosamine  (cytosol)
   Genes: gne [EC55989_2298]
   KEGG R00418; MetaNetX MNXR105027

5. N-Acetylneuraminate pyruvate-lyase (ACNPLYS), EC 2.5.1.56
   N-Acetyl-D-mannosamine + H2O + Phosphoenolpyruvate -> N-Acetylneuraminate + Phosphate  (cytosol)
   Genes: EC55989_2295
   Rhea 19275, 19273; KEGG R01804; MetaNetX MNXR95297

6. CTP:N-acylneuraminate cytidylyltransferase (ACNMCT), EC 2.7.7.43
   N-Acetylneuraminate + CTP -> CMP-N-acetylneuraminate + Diphosphate  (cytosol)
   Genes: EC55989_2294
   KEGG R01117; MetaNetX MNXR95295

7. Beta-fructofuranosidase (FFSD), EC 3.2.1.26
   H2O + Sucrose 6-phosphate -> D-Fructose + D-Glucose 6-phosphate  (cytosol)
   Genes: cscA [EC55989_2656]
   KEGG R03921; MetaNetX MNXR99590

8. Glucosyltransferase III (LPS core synthesis) (GLCTR3)
   Glucosyl-galactosyl-glucosyl-inner core oligosaccharide lipid A + UDPglucose -> Glucosyl-glucosyl-galactosyl-glucosyl-inner core oligosaccharide lipid A + H+ + UDP  (cytosol)
   Genes: rfaJ [EC55989_4091]
   MetaNetX MNXR143139

9. URFGTT, EC 2.1.1.163, 2.1.1.201
   2-Octaprenyl-6-methoxy-1,4-benzoquinone + S-Adenosyl-L-methionine -> 2-Octaprenyl-3-methyl-6-methoxy-1,4-benzoquinone + S-Adenosyl-L-homocysteine + H+  (cytosol)
   Genes: ubiE [EC55989_4310]
   Rhea 26464, 26463; KEGG R04990; MetaNetX MNXR105158

10. Raffinose hydrolyzing enzyme (RAFH), EC 3.2.1.26
   H2O + Raffinose C18H32O16 -> D-Fructose + Melibiose  (cytosol)
   Genes: cscA [EC55989_2656]
   MetaNetX MNXR143330

11. UDP-N-acetylglucosamine 4-epimerase (UAG4Ei_copy2), EC 5.1.3.7, 5.1.3.2
   UDP-N-acetyl-D-glucosamine -> UDP-N-acetyl-D-galactosamine  (cytosol)
   Genes: gne [EC55989_2298]
   KEGG R00418; MetaNetX MNXR105027